Progesterone receptor (UniProt O18972, BMDBP01624)

Organism: Bos taurus
Type: enzyme
General function: Involved in steroid hormone receptor activity

Associated metabolites:
Progesterone